Reaction: 1,2-Diacyl-sn-glycerol(16:1(9Z)/20:5(5Z,8Z,11Z,14Z,17Z)) + Phosphatidylethanolamine(18:2(9Z,12Z)/18:2(9Z,12Z)) = 1-18:2(9Z,12Z)-2-lysophosphatidylethanolamine + Triacylglycerol (16:1(9Z)/20:5(5Z,8Z,11Z,14Z,17Z)/18:2(9Z,12Z))
Not balanced or not checked.
Compounds:
- 1,2-Diacyl-sn-glycerol(16:1(9Z)/20:5(5Z,8Z,11Z,14Z,17Z)) (MNXM1091529; biggM:12dgr1619Z205n3)
- Phosphatidylethanolamine(18:2(9Z,12Z)/18:2(9Z,12Z)) (MNXM1093887; biggM:pe182_9_12)
- 1-18:2(9Z,12Z)-2-lysophosphatidylethanolamine (MNXM1091656; biggM:1agpe182)
- Triacylglycerol (16:1(9Z)/20:5(5Z,8Z,11Z,14Z,17Z)/18:2(9Z,12Z)) (MNXM1094207; biggM:tag1619Z205n3182n6)

The same reaction in each source database:
- BiGG: 1-18:2(9Z,12Z)-2-lysophosphatidylethanolamine + Triacylglycerol (16:1(9Z)/20:5(5Z,8Z,11Z,14Z,17Z)/18:2(9Z,12Z)) = 1,2-Diacyl-sn-glycerol(16:1(9Z)/20:5(5Z,8Z,11Z,14Z,17Z)) + Phosphatidylethanolamine(18:2(9Z,12Z)/18:2(9Z,12Z))

Names: Phospholipid: diacylglycerol acyltransferase (16:1(9Z)/20:5(5Z,8Z,11Z,14Z,17Z)/18:2(9Z,12Z))

Source identifiers: BiGG PLDAGAT_HDE_EPA_LNA_PE_13_c
MetaNetX MNXR161319
